Pathway figure: Mitophagy and MDVs maintain mitochondrial dynamics
Paper: From Mitochondria to Immunity: The Emerging Roles of Mitochondria‐Derived Vesicles and Small Extracellular Vesicles in Cellular Communication and Disease. Rostyslav Horbay, et al. J Extracell Vesicles. 2025 Nov 11;14(11). PMC12603920, F1
Possible Homo sapiens genes, matched automatically to the figure's text: ULK1, PINK1, OPTN, MFN2, MFN1, BNIP3, FUNDC1, ATG5, ATG12, RAB7A, RAB31, VPS35

Caption: Mitophagy and MDVs maintain mitochondrial dynamics. To prevent excessive ROS accumulation, mitochondria initiate mitophagy following the loss of electrochemical mitochondrial membrane potential (Mashburn and Whiteley 2005). Mitophagy begins with PINK1‐mediated phosphorylation of Parkin (Lötvall et al. 2014) and subsequent MFN1/2 ubiquitination (Soubannier et al. 2012). MFNs recruit BNIP3, NIX, FUNDC1 and Cardiolipin to target damaged mitochondria, while LC3 will phosphorylate these four receptors (Sugiura et al. 2014). LC3 is a key player in mitochondrial quality control by promoting the engulfment of defective or damaged mitochondria into phagosomes, including via the MDV pathway (Yamashita et al. 2016). LC3 activity is regulated by NDP52 and OPTN, which recruit ULK1 to Parkin, enabling further Parkin‐mediated ubiquitination and phosphorylation of MFN1/2 (Lötvall et al. 2014; Soubannier et al. 2012), VDAC and TOM20 (Neuspiel et al. 2008). If not inhibited by the VPS34 and ATG5/12/16 complex, the phagosome is trafficked to the lysosome for degradation (Matheoud et al. 2016). Loss of LC3 results in mitophagy deficiency, impaired ceramide retention, that requires RAB31, will disrupt MVB formation (McLelland et al. 2014), oxidative stress and MDV formation. Most MDVs are degraded in lysosomes or peroxisomes (Théry et al. 2018). However, a subset can be packaged into MVBs and released extracellularly via RAB7‐dependent trafficking of the MDV towards the MVB (Welsh et al. 2024). On the other hand, VPS35 can inhibit both MDV and sEV biogenesis (Horbay et al. 2022)
